Nicotinate-nucleotide pyrophosphorylase [carboxylating] (BNA6, UniProt P43619)

Organism: Saccharomyces cerevisiae S288C
EC: 2.4.2.19

Function:
Involved in the catabolism of quinolinic acid (QA).

Reactions catalysed:
Quinolinic acid + Hydrogen Ion + Phosphoribosyl pyrophosphate => Pyrophosphate + Carbon dioxide + Nicotinic acid mononucleotide